FOXA1: pathway-derived functional interactions
Reactome functional interaction network. Organism: Homo sapiens.

- FOXA1 acts on [expression control, same complex, shared input] H3C1, H4C1.
- FOXA1 acts on [expression control, same reaction] BRCA1, LEF1.
- FOXA1 acts on [expression control, shared input] HDAC1.
- FOXA1 acts on [expression control] ACE, ADIPOQ, AGO2, AJUBA, ALDH1A2, ANG, ANKRD1, ARHGEF28, ASH2L, ATF6, BAZ2A, BCL2L1, BCL6, BTG1, BUB1, CBFA2T2, CCDC159, CCN2, CDK12, CDK3, CDKN1A, CFAP157, CHTOP, CITED2, CNOT1, CREB3L4, CTDSP1, DAZL, DEAF1, DLK1, DUSP1, DUSP6, ECT2, EDN1, EFNA1, EGR1, EIF2B5, ELF3, ELK3, ERBB2, ERBB3, ETV4, ETV5, EZH1, EZH2, FAM50B, FANK1, FEM1B, FGFR2, FOXP1, FOXP2, FOXQ1, FST, FUT8, FZD2, G6PC1, GAS2, GATA1, GRHL3, GSTP1, GTF2H2, GTSF1, H1-3, H1-4, H1-6, H2AC1, H2AC4, HBP1, HCFC1, HDAC9, HEMGN, HES1, HNF1A, HOXB9, ID1, ID2, IFT20, IL2RG, INHA, IRF2BP2, IRF2BPL, IRS1, ITGB1BP1, KDM5B, KRT18, KRT19, KRT6A, LATS1, LEPR, LIN52, LRIF1, LRMDA, MAD2L2, MAGEA12, MAGEA2, MAGEA3, MAGEA6, MAGEA9, MAGEB1, MAGEB2, MAML3, MBD4, MDM2, MECOM, MED13L, MEOX1, MIDEAS, MSH2, MTERF4, MTF2, MYB, NAGLU, NFE2, NFE2L2, NGEF, NLE1, NOP53, NOTCH3, NR0B2, NR1D1, OSGIN1, PBX1, PCBP1, PCK1, PIK3CA, PKDCC, PRAME, PRKCB, PRM1, PRM2, PRM3, PSMG2, PTP4A3, RALY, RECQL5, RHOXF2, RHOXF2B, RO60, RPH3AL, RPL13A, S100A10, SAP130, SARM1, SATB1, SEBOX, SELENBP1, SERPINF2, SKP1, SLC40A1, SMARCA1.
- FOXA1 acts on [expression control] SMYD3, SOCS2, SORBS2, SORBS3, SOX15, SP5, SPAST, SPDEF, SPRED2, SRARP, SRPK2, SSTR5, STAT5A, STAT5B, STRN3, SUN5, TBL1X, TBL1XR1, TBRG4, TBX3, TBX4, TDRD7, TEX15, TGFBR2, TGIF1, TLE1, TRIB1, TRIM44, TSPAN8, TXNIP, UNC13A, UNC45B, VAMP5, VCX, YES1, ZBTB42, ZFHX3, ZMYND8, ZNF131, ZNF175, ZNF460, ZNF587, ZNF595, ZNF718, ZNF805, ZNF808.
- FOXA1 acts on and is acted on by [expression control, same reaction] HNF4A.
- FOXA1 acts on and is inhibited (-) by [activation, inhibition, same reaction] NFIA, NFIB, NFIC.
- FOXA1 acts on and is inhibited (-) by [activation, inhibition] NR2F2, TP53.
- FOXA1 is acted on by [expression control, same complex, same reaction, shared input] AR.
- FOXA1 is acted on by [expression control] CTCF, HNF4G, MYC, RAD21, RXRA, SUZ12, TCF7L2.
- FOXA1 is functionally linked, without direction, to [activation, expression control, inhibition, same reaction] FOXA2.
- FOXA1 is functionally linked, without direction, to [same complex, same reaction, shared input] EP300, ESR1, FOS, JUN, NCOA3, POU2F1.
- FOXA1 is functionally linked, without direction, to [same complex, shared input] ATF2, CARM1, CITED1, DDX5, GATA3, GTF2A1, GTF2A2, H3-3A, H3C15, KAT2B, KAT5, NCOA1, NRIP1, PGR, PRMT1, TBP, TLE3.
- FOXA1 is functionally linked, without direction, to [same reaction] CEBPA, CEBPB, CEBPD, CREBBP, CTNNB1, SP1, TBXT, TCF7, TEAD2, YAP1.
- FOXA1 is functionally linked, without direction, to [shared input] YY1.